Compound: Spicatin
KEGG compound C09551

## Properties
- Formula: C27H32O10
- Exact mass: 516.1995
- Mol weight: 516.54

## Classification
- Phytochemical compounds > Terpenoids > Sesquiterpenoids (C15) > Guaianolide

## Cross-references
- CAS: 53142-46-4
- PubChem: 11742
- ChEBI: 9227
- KNApSAcK: C00003368
- J-GLOBAL: J9.713F
